Organism: Caenorhabditis elegans

Member: Patatin-like phospholipase domain-containing protein atgl-1, gene atgl-1, UniProt Q11186, EC 3.1.1.3
  a triacylglycerol + H2O = a diacylglycerol + a fatty acid + H(+) [RHEA:12044]
  Location: Lipid droplet. Cell membrane; Single-pass type II membrane protein. Cytoplasm
  Function: Catalyzes the initial step in triglyceride hydrolysis in adipocyte and non-adipocyte lipid droplets (By similarity). Component of a feedback loop involving atfs-1, atgl-1 and hlh-11 (PubMed:33078707). Promotes fat oxidation in response to mitochondrial stress (PubMed:33078707). May play a role in the response of the organism to starvation, enhancing hydrolysis of triglycerides and providing free fatty acids to other tissues to be oxidized in situations of energy depletion (PubMed:19052547, PubMed:20176933, PubMed:24120942, PubMed:25202121, PubMed:26083785, PubMed:26098762). Acts coordinately with lid-1 within the lipolytic cascade to distribute stored energy to tissues (PubMed:25202121). Together with lipid droplet protein cgi-58, regulates lipid reserves as well as lipid droplet size and localization during the dauer phase in response to phosphorylation by ampk (PubMed:19052547, PubMed:26083785, PubMed:26098762). May regulate serotonin-mediated lipolysis in metabolic tissues (PubMed:24120942).
  Evidence for the pathway: by similarity

Pathway: triacylglycerol degradation (glycerolipid metabolism) in Caenorhabditis elegans.
